Organism: Streptococcus equi subsp. zooepidemicus (strain H70)

Sub-pathway: GMP from XMP (L-Gln route)
Step 1 of 1: GMP synthase [glutamine-hydrolyzing], gene guaA (SZO_09540), UniProt C0MFC7, EC 6.3.5.2
  XMP + L-glutamine + ATP + H2O = GMP + L-glutamate + AMP + diphosphate + 2 H(+) [RHEA:11680]
  Evidence for the pathway: by sequence model

Pathway: GMP biosynthesis (purine metabolism) in Streptococcus equi subsp. zooepidemicus (strain H70).
